PACRGL (Homo sapiens): relations recorded in Comparative Toxicogenomics Database

PACRGL is affected by 17alpha-ethynylestradiol [PMID 18936297]; 2,2',4,4'-Tetrabromodiphenyl ether [PMID 19095052]; FR900359 [PMID 37730182]; Zinc deficiency [PMID 22171008]; all-trans-retinoic acid [PMID 33167477]; butanal [PMID 26079696]; copper(II) sulfate [PMID 19549813]; cyclosporin A [PMID 20106945]; gallic acid [PMID 34408198]; methyl methanesulfonate [PMID 23649840]; pentanal [PMID 26079696]; silicon dioxide [PMID 25895662]; sunitinib [PMID 31533062]; valproic acid [PMID 23179753].